Automatic matches of the figure's words to Homo sapiens gene names (unchecked): FAS, FADD, BID, MCL1, TRADD, TRAF2, TNF, BAX
Automatic matches of the figure's words to Mus musculus gene names (unchecked): Fas, Fadd, Bid, Mcl1, Tradd, Rip, Traf2, Tnf, Bax

Caption: Resisting cell death. One of the major roles played by HPV oncoproteins in resisting cell death is evading apoptosis. Both extrinsic and intrinsic apoptotic pathways are deregulated to attain this function by HPV-E5, -E6 and -E7. The extrinsic apoptotic pathway is activated upon receptor trimerization and the subsequent recruitment of adaptor molecules and procaspase 8 to the DISC. The activation of caspase 8 then leads to the activation of downstream executioner caspases 3 and 7, leading to cell death/apoptosis. The intrinsic apoptotic pathway is activated by external stimuli (UV-radiation, oxidative stress, DNA damage, starvation, etc.), leading to the formation of pores in the mitochondrial membrane and release of mitochondrial inner membrane proteins (cytochrome c, SMAC) into the cytosol. Released cytochrome c and pro-caspase 9 form the apoptosome, leading to activating caspase 9, which, in turn, activates downstream executioner caspases 3 and 7, leading to apoptosis. E5 can downregulate the Fas receptor and perturb the formation of the DISC complex, thus abrogating the extrinsic apoptotic pathway. Further, E5 can perturb ROS-induced Bax activation and inhibit the apoptotic response to UV B radiation. E6 can block extrinsic pathways by binding the death domain, leading to its proteasomal degradation. E6 inactivates p53, Bax and Bak, thus abrogating MOMP and the release of cytochrome c and, thus, inhibiting the intrinsic apoptotic pathway. E6 can also inhibit antiapoptotic c-IAP2, blocking the formation of the apoptosome and activation of the executioner caspases. E7 seems to have a dual function in activating and abrogating apoptosis; however, E7 has been demonstrated to perturb TNF receptor-induced apoptosis by upregulating c-IAP2 and suppressing caspase 8. FADD—Fas-associated protein with death domain, TNF—tumour necrosis factor, TRAIL—FasL and TNF-related apoptosis-inducing ligand, TRAF2—TNF receptor-associated factor 2, DISC—death-induced signalling complex, c-IAP2—cellular inhibitor of apoptosis protein 2, RIP—receptor interacting protein and MOMP—mitochondrial outer membrane permeabilization.
Paper: The Not-So-Good, the Bad and the Ugly: HPV E5, E6 and E7 Oncoproteins in the Orchestration of Carcinogenesis. Om Basukala, et al. Viruses. 2021 Oct;13(10):1892. PMC8541208, F5
Pathway figure: Not-So-Good, the Bad and the Ugly: HPV E5, E6 and E7 Oncoproteins in the Orchestration of Carcinogenesis
